CellML model, repository biosimulations/biosimulations-physiome: Modelling The In Vitro Kinetics Of The Anti-Cancer Agent Topotecan

Publication: PMID 15094319

This is the original unchecked version of the model imported from the previous CellML model repository, 24-Jan-2006.
The compartmental approach to modelling the kinetics of a drug can be used to provide a mathematical description of the characteristcis of that drug and how it is delivered to a particular target. With this aim in mind, Evans et al. propose a compartmental model for the anti-cancer agent topotecan (TPT). The mathematical equations used to describe the physiological processes are based on biological assumptions, and the model parameters are estimated using high performance liquid chromatograpy data.
TPT is a water soluble anti-cancer drug which has been approved for use against ovarian and small cell lung carcinomas. The drug's molecular target is DNA topoismerase I, an enzyme which resolves topological distortions in DAN by cleavage and re-ligation of one strand of the double stranded helix. TPT administration traps topoismerase I in a covalently bound intermediate complex with DNA. When the DNA replication machinary collides with this complex, the double stranded DNA breaks apart.
The activity of TPT is pH dependent. AT physiological pH the active form of the agent is not stable, and it undergoes reversible hydrolisis to form the more stable, inactive form. The reversible hydrolisis of TPT is first modelled by a linear, two compartment model. This simple model then forms the basis of a cell based model for drug activity in live cell experiments (see below).
The cell based model has been described here in CellML (the raw CellML description of the Evans et al. 2004 model can be downloaded in various formats as described in ).
The complete original paper reference is cited below:
A mathematical model for the in vitro kinetics of the anti-cancer agent topotecan, Neil D. Evans, Rachel J. Errington, Micchael Shelley, Graham P. Feeney, Michael J. Chapman, Keith R. Godfrey, Paul J. Smith, Michael J. Chappell, 2004, Mathematical Biosciences , 189, 185-217. (Full text (HTML) and PDF versions of the article are available to subscribers on the Mathematical Biosciences website.) PubMed ID: 15094319

Component Lm
  values: Lm = 10 micromolar
  d(Lm)/dtime = kc_m * Hm + ke / v1 * Lc - (ko_m + ki) * Lm
Component Hm
  values: Hm = 0 micromolar
  d(Hm)/dtime = ko_m * Lm - kc_m * Hm
Component Lc
  values: Lc = 0 micromolar
  d(Lc)/dtime = ki * v1 * Lm + kc_c * Hc + v2 * kd * Ln - ((ke + ko_c) * Lc + kb * (BT - Ln) * Lc)
Component Hc
  values: Hc = 0 micromolar
  d(Hc)/dtime = ko_c * Lc - kc_c * Hc
Component Ln
  values: Ln = 0 micromolar
  d(Ln)/dtime = kb / v2 * (BT - Ln) * Lc - kd * Ln
Component kinetic_parameters
  values: ko_m = 0.0289 first order rate constant, ki = 0.000309 first order rate constant, ke = 1.014 first order rate constant, ko_c = 0.026553 first order rate constant, kc_c = 0.18637 first order rate constant, kd = 4.4489 first order rate constant, kc_m = 0.000106 first order rate constant, kb = 0.00085341 per micromolar minute, BT = 28.9 micromolar
  v1 = Vm / Vc
  v2 = Vn / Vc